Reaction catalysed:
- 2 (E)-sinapoyl-CoA + spermidine = N(1),N(8)-bis[(E)-sinapoyl]-spermidine + 2 CoA + 2 H(+)
Rhea reactions: 2 (E)-sinapoyl-CoA + spermidine = N(1),N(8)-bis[(E)-sinapoyl]-spermidine + 2 CoA + 2 H(+) (RHEA:45168)
Pathways recorded on its proteins:
- Amine and polyamine metabolism; spermidine metabolism (1)

Swiss-Prot proteins (1 in 1 organisms):
- Arabidopsis thaliana (Mouse-ear cress): SDT (O80467)

This is EC 2.3.1.248, spermidine disinapoyl transferase.
Class: Transferases (EC 2.-.-.-) > Acyltransferases (EC 2.3.-.-) > Transferring groups other than amino-acyl groups (EC 2.3.1.-)
Comments:
- The enzyme from the plant Arabidopsis thaliana has no activity with 4-coumaroyl-CoA (cf. EC 2.3.1.249).
